Reaction: ent-cassa-12,15-dien-2beta-ol + [Reduced NADPH---hemoprotein reductase] + O2 = [Oxidized NADPH---hemoprotein reductase] + ent-cassa-12,15-dien-2beta,3beta-ol + H2O
Not balanced or not checked.
Compounds:
- ent-cassa-12,15-dien-2beta-ol (MNXM147757; chebi:138967), C20H32O, charge 0, SMILES C=CC1=CC[C@@H]2[C@H](CC[C@@H]3C(C)(C)C[C@H](O)C[C@@]23C)[C@@H]1C
- [Reduced NADPH---hemoprotein reductase] (MNXM728239; keggC:C03024)
- O2 (MNXM735438; chebi:15379), O2, charge 0, SMILES O=O
- [Oxidized NADPH---hemoprotein reductase] (MNXM729103; keggC:C03161)
- ent-cassa-12,15-dien-2beta,3beta-ol (MNXM745662; chebi:138968), C20H32O2, charge 0, SMILES C=CC1=CC[C@@H]2[C@H](CC[C@@H]3C(C)(C)[C@H](O)[C@H](O)C[C@@]23C)[C@@H]1C
- H2O (WATER; mnx:WATER), H2O, charge 0, SMILES [H]O[H]

The same reaction in each source database:
- KEGG: ent-Cassa-12,15-dien-2beta-ol + [Reduced NADPH---hemoprotein reductase] + Oxygen <=> ent-Cassa-12,15-diene-2beta,3beta-diol + [Oxidized NADPH---hemoprotein reductase] + H2O

Names: ent-cassadiene hydroxylase
EC numbers: 1.14.14.69 (ent-cassadiene hydroxylase)
Source identifiers: KEGG R11985
MetaNetX MNXR163581
